Reaction: 1,2-diacyl-sn-glycerol 3-phosphate + ACP = 1-Acyl-sn-glycerol 3-phosphate + Acyl-[acyl-carrier protein]
Not balanced or not checked.

The same reaction in each source database:
- ModelSEED: 1-Acyl-sn-glycerol 3-phosphate + Acyl-[acyl-carrier protein] = 1,2-diacyl-sn-glycerol 3-phosphate + ACP

Names: acyl-ACP:1-acyl-sn-glycerol-3-phosphate 2-O-acyltransferase; R09381; 1-acylglycerol-3-phosphate O-acyltransferase
EC numbers: 2.3.1.51 (1-acylglycerol-3-phosphate O-acyltransferase)
Source identifiers: ModelSEED rxn14402
MetaNetX MNXR150526
